2-amino-14,16-dimethyloctadecan-3-ol
Mus musculus, Comparative Toxicogenomics Database, MeSH C507616

Effects on cell and tissue processes:
- 2-amino-14,16-dimethyloctadecan-3-ol results in increased positive regulation of organelle assembly, in RAW 264.7 Cells, Vacuoles (PMID 32044396)
